Organism: Salmonella typhimurium (strain LT2 / SGSC1412 / ATCC 700720)

Sub-pathway: carbamoyl phosphate from L-arginine
Step 1 of 2: Arginine deiminase, gene arcA (STM4467), UniProt Q8ZK33, EC 3.5.3.6
  L-arginine + H2O = L-citrulline + NH4(+) [RHEA:19597]
  Location: Cytoplasm
  Evidence for the pathway: by sequence model
Step 2 of 2: Ornithine carbamoyltransferase, catabolic, gene arcB (STM4465), UniProt Q8ZK35, EC 2.1.3.3
  carbamoyl phosphate + L-ornithine = L-citrulline + phosphate + H(+) [RHEA:19513]
  Location: Cytoplasm

Pathway: L-arginine degradation via ADI pathway (amino-acid degradation) in Salmonella typhimurium (strain LT2 / SGSC1412 / ATCC 700720).
